p53 mRNA Metabolism Links with the DNA Damage Response
p53 mRNA Metabolism Links with the DNA Damage Response. Sivakumar Vadivel Gnanasundram, et al. Genes (Basel). 2021 Sep;12(9):1446. PMC8465283, F1

Overview of the DDR and p53 functional roles. Upon DNA damage, the damage sensor proteins sense the DNA lesions, recruit and activate the cascade of transducers, which, in turn, activate the DNA damage effectors that exert an appropriate response to fix the damage and maintain the genome integrity. Double-stranded DNA breaks (DSBs) are sensed by the MRN complex and fixed by the ATM/DNA-PK kinase-mediated response pathway. Single-stranded breaks (ssDNA) are sensed by the RPA and RAD complex, which activates the ATR kinase-mediated response. BRCA1—Breast cancer type 1 susceptibility protein, MDC1—Mediator of DNA damage checkpoint protein 1, 53BP1—p53-binding protein 1, TopBP1—DNA Topoisomerase II-Binding Protein 1, ATRIP—ATR interacting protein, POLK—DNA Polymerase Kappa, XPC—DNA repair protein complementing XP-C cells, GADD45A—Growth Arrest and DNA Damage Inducible α, PLK4—Polo-Like Kinase 4, BAX—Bcl-2-associated X protein, NOXA—Phorbol-12-myristate-13-acetate-induced protein 1, PUMA—p53 upregulated modulator of apoptosis, PML—Promyelocytic leukemia protein and PAI-1—Plasminogen activator inhibitor-1.

Candidate Homo sapiens genes, from OCR of the figure and alias matching: ATM, MDC1, POLK, XPC, GADD45A, BRCA1, PLK4, ATR, HUS1, BAX, RAD17, ATRIP, TOPBP1, PML
Candidate Mus musculus genes, from OCR of the figure and alias matching: Atm, Mdc1, Polk, Xpc, Gadd45a, Brca1, Plk4, Atr, Hus1, Bax, Rad17, Atrip, Topbp1, Pml
